Pathway figure: Multiple Roles of Hepatitis B Virus X Protein (HBx) Dysregulated MicroRNA in Hepatitis B Virus-Associated Hepatocellular Carcinoma (HBV-HCC) and Immune Pathways
Paper: The Multiple Roles of Hepatitis B Virus X Protein (HBx) Dysregulated MicroRNA in Hepatitis B Virus-Associated Hepatocellular Carcinoma (HBV-HCC) and Immune Pathways. Kurt Sartorius, et al. Viruses. 2020 Jul;12(7):746. PMC7412373, Figure 4
Candidate Homo sapiens genes, from OCR of the figure and alias matching: PDCD4, PTEN, MTOR, JAG1, CAT, CTNNB1, SMAD7, MYD88

Caption: HBx-induced MiR-21 in HBV-HCC immune pathways: In the P13K/MAPK pathway this HBx-upregulated miRNA also promotes HCC by upregulating mTOR signaling via repressing PTEN; in the WNT/β-Catenin pathway, it promotes the onco-protein β-Catenin by regulating a suppressor of WNT signaling, as well as by repressing CADHEREN via reducing PDCD4 modulation of SNAIL which acts as a repressor of CADHEREN. In macrophages, this upregulated miRNA exerts a pro and anti-inflammatory influence by repressing PDCD4. In the first case, the repression of PDCD4 reduces its own repressive of pro-inflammatory NF-κB led signaling, in the second case the repression of PDCD4 stimulates the upregulation of the anti-inflammatory IL-10; this upregulated miRNA can increase DC output by repressing JAG1; in T-cells, this miRNA can promote Th17 expression by suppressing SMAD7, which is a negative regulator of TGFβ, as well as reduce Th1:Th2 ratio by targeting IL-12 induction of INFs to promote Th1.
